Relations between molecules in a Homo sapiens pathway from INOH.
These relations were computed from reaction records, so a cited paper may support only one of the underlying steps. Where INOH names a whole class, such as kinases, every member is listed, tested or not.

- Each of 2-Oxo-glutaric acid, L-glutamic acid, succinic semialdehyde is consumed under control of ABAT.
- 4-Aminobutanoate is consumed under control of ABAT [PMID 7721088, 10407778].
- Each of 2-Oxo-glutaric acid, 4-Aminobutanoate is used to produce L-glutamic acid, succinic semialdehyde.
- Each of L-glutamic acid, succinic semialdehyde is used to produce 2-Oxo-glutaric acid, 4-Aminobutanoate.
- ABAT controls production of 2-Oxo-glutaric acid, L-glutamic acid, succinic semialdehyde; 4-Aminobutanoate [PMID 7721088, 10407778].
- 2-Oxo-glutaric acid reacts with 4-Aminobutanoate.
- 4-Aminobutanoate reacts with 2-Oxo-glutaric acid.
- L-glutamic acid reacts with succinic semialdehyde.

Genes (1): ABAT
Small molecules (4): 2-Oxo-glutaric acid; 4-Aminobutanoate; L-glutamic acid; succinic semialdehyde

Pathway: 2-Oxo-glutaric acid + 4-Amino-butanoic acid = L-Glutamic acid + Succinate semialdehyde ( Arginine and Proline metabolism )